EC 4.1.2.27: sphinganine-1-phosphate aldolase

Reaction catalysed:
- sphinganine 1-phosphate = hexadecanal + phosphoethanolamine
Other names: sphinganine-1-phosphate palmitaldehyde-lyase; sphingosine-1-phosphate aldolase; sphingosine-1-phosphate lyase
Class: Lyases (EC 4.-.-.-) > Carbon-carbon lyases (EC 4.1.-.-) > Aldehyde-lyases (EC 4.1.2.-)
Rhea reactions: sphinganine 1-phosphate = hexadecanal + phosphoethanolamine (RHEA:18593); sphing-4-enine 1-phosphate = (2E)-hexadecenal + phosphoethanolamine (RHEA:33507)
Cofactors recorded on its proteins: pyridoxal 5'-phosphate (13)
Pathways recorded on its proteins:
- Lipid metabolism; sphingolipid metabolism (10)

Swiss-Prot proteins (13 in 13 organisms):
- Arabidopsis thaliana (Mouse-ear cress): DPL1 (Q9C509)
- Caenorhabditis elegans: spl-1 (Q9Y194)
- Dictyostelium discoideum (Social amoeba): sglA (Q54RV9)
- Drosophila melanogaster (Fruit fly): Sply (Q9V7Y2)
- Homo sapiens (Human): SGPL1 (O95470)
- Legionella pneumophila (strain Lens): lpl2102 (Q5WUR6)
- Legionella pneumophila (strain Paris): lpp2128 (Q5X3A8)
- Legionella pneumophila subsp. pneumophila (strain Philadelphia 1 / ATCC 33152 / DSM 7513): lpg2176 (Q5ZTI6)
- Mus musculus (Mouse): Sgpl1 (Q8R0X7)
- Oryza sativa subsp. japonica (Rice): SPL (Q52RG7)
- Pongo abelii (Sumatran orangutan) (Pongo pygmaeus abelii): SGPL1 (Q5R4G0)
- Rattus norvegicus (Rat): Sgpl1 (Q8CHN6)
- Saccharomyces cerevisiae (strain ATCC 204508 / S288c) (Baker's yeast): DPL1 (Q05567)
